Organism: Capsicum annuum (Capsicum pepper)

Member: Lycopene beta cyclase, chloroplastic/chromoplastic, gene LCY1, UniProt Q43415, EC 5.5.1.19
  a carotenoid psi-end derivative => a carotenoid beta-end derivative [RHEA:55620] PMID:7550379
  all-trans-lycopene => gamma-carotene [RHEA:32219] PMID:20460582
  gamma-carotene => all-trans-beta-carotene [RHEA:32239] PMID:20460582
  all-trans-neurosporene => beta-zeacarotene [RHEA:67976] PMID:20460582
  beta-zeacarotene => 7,8-dihydro-beta-carotene [RHEA:67980] PMID:20460582
  Cofactors: FAD, NADPH
  Location: Plastid, chloroplast. Plastid, chromoplast
  Evidence for the pathway: curator inference

Pathway: beta-carotene biosynthesis (carotenoid biosynthesis) in Capsicum annuum (Capsicum pepper).
